MNXR184436: reaction in the MetaNetX namespace

Reaction: NADH + H(+) + 2 a quinone = 2 a 1,4-benzosemiquinone + NAD(+)
Mass and charge balanced.
Compounds:
- NADH (MNXM10; chebi:57945), C21H27N7O14P2, charge -2, SMILES NC(=O)C1=CN([C@@H]2O[C@H](COP(=O)([O-])OP(=O)([O-])OC[C@H]3O[C@@H](N4C=NC5=C4N=CN=C5N)[C@H](O)[C@@H]3O)[C@@H](O)[C@H]2O)C=CC1
- H(+) (MNXM1; mnx:PROTON), H, charge 1, SMILES [H+]
- a quinone (MNXM2499; metacycM:Quinones), C6O2*4, charge 0, SMILES [*]C1=C([*])C(=O)C([*])=C([*])C1=O
- a 1,4-benzosemiquinone (MNXM730657; chebi:134225), C6HO2*4, charge 0, SMILES [*]C1=C([*])C(O)=C([*])C([*])=C1[O]
- NAD(+) (MNXM8; chebi:57540), C21H26N7O14P2, charge -1, SMILES NC(=O)C1=CC=C[N+]([C@@H]2O[C@H](COP(=O)([O-])OP(=O)([O-])OC[C@H]3O[C@@H](N4C=NC5=C4N=CN=C5N)[C@H](O)[C@@H]3O)[C@@H](O)[C@H]2O)=C1

The same reaction in each source database:
- ModelSEED rxn42131: NADH + H+ + 2 Quinones = NAD + 2 Semiquinones
